Organism: Homo sapiens

Receptors in cell-cell communication lists:
ITGA2B (Integrin alpha-IIb): listed by CellTalkDB, Cellinker (via LIANA), ConnectomeDB2025, LIANA consensus, LRdb, NicheNet v1, NicheNet v2, OmniPath ligrecextra, Ramilowski 2015, connectomeDB2020, iTALK; secreted ligand; inferred from the human pair; literature supported; predicted; PMID 11460491, 15031111, 23551977, 11011154
ITGAX (Integrin alpha-X): listed by CellTalkDB, Cellinker (via LIANA), ConnectomeDB2025, LIANA consensus, LRdb, NicheNet v1, NicheNet v2, OmniPath ligrecextra, Ramilowski 2015, connectomeDB2020, iTALK; secreted ligand; literature supported; stimulation; PMID 4062888, 11588042, 1671533, 7679388
ITGB3 (Integrin beta-3): listed by CellTalkDB, Cellinker (via LIANA), ConnectomeDB2025, LIANA consensus, LRdb, NicheNet v1, NicheNet v2, OmniPath ligrecextra, Ramilowski 2015, connectomeDB2020, iTALK; secreted ligand; literature supported; predicted; PMID 11460491, 10747940, 15031111, 23551977, 11011154
ITGB1 (Integrin beta-1): listed by CellTalkDB, ConnectomeDB2025, LIANA consensus, LRdb, NicheNet v1, NicheNet v2, OmniPath ligrecextra, Ramilowski 2015, connectomeDB2020, iTALK; secreted ligand; literature supported; predicted; stimulation; PMID 15031111, 11011154, 7716514
ITGB2 (Integrin beta-2): listed by CellTalkDB, Cellinker (via LIANA), ConnectomeDB2025, LRdb, NicheNet v1, NicheNet v2, OmniPath ligrecextra, Ramilowski 2015, connectomeDB2020, iTALK; secreted ligand; literature supported; stimulation; PMID 4062888, 11588042, 1671533
CDH5 (Cadherin-5): listed by Baccin 2019 (via LIANA), CellTalkDB, LIANA consensus, LRdb, NicheNet v1, NicheNet v2, OmniPath ligrecextra, Ramilowski 2015, iTALK; literature supported; predicted; PMID 11900554
ITGA5 (Integrin alpha-5): listed by CellTalkDB, ConnectomeDB2025, LIANA consensus, LRdb, NicheNet v2, OmniPath ligrecextra, Ramilowski 2015, connectomeDB2020, iTALK; secreted ligand; literature supported; PMID 15031111, 11011154
ITGAM (Integrin alpha-M): listed by CellTalkDB, ConnectomeDB2025, LIANA consensus, LRdb, NicheNet v2, OmniPath ligrecextra, Ramilowski 2015, connectomeDB2020, iTALK; secreted ligand; literature supported; PMID 16601240, 11588042
ITGAV (Integrin alpha-V): listed by CellTalkDB, ConnectomeDB2025, LRdb, NicheNet v2, OmniPath ligrecextra, Ramilowski 2015, connectomeDB2020, iTALK; secreted ligand; inferred from the human pair; literature supported; PMID 15031111
ITGAD (Integrin alpha-D): listed by CellTalkDB, LIANA consensus, LRdb, NicheNet v1, OmniPath ligrecextra, Ramilowski 2015, iTALK; putative; predicted; PMID 32196115
TLR4 (Toll-like receptor 4): listed by CellTalkDB, ConnectomeDB2025, LIANA consensus, LRdb, NicheNet v2, OmniPath ligrecextra, connectomeDB2020; secreted ligand; PMID 32196115, 24661950
PLAUR (Urokinase plasminogen activator surface receptor): listed by CellTalkDB, LIANA consensus, LRdb, OmniPath ligrecextra, Ramilowski 2015, iTALK; putative; PMID 32196115
PLAT (Tissue-type plasminogen activator): listed by NicheNet v2
VCAM1 (Vascular cell adhesion protein 1): listed by Cellinker (via LIANA)

Ligand: FGA
Protein name: Fibrinogen alpha chain